Medicarpin biosynthesis

Organism: Oryza sativa
Source: Plant Reactome R-OSA-1119453; GO: flavonoid phytoalexin biosynthetic process (GO:0009716)

Medicarpin biosynthesis: Medicarpin is a pterocarpan phytoalexin and are major antimicrobial compounds in leguminous plants
Developed by Gramene.org

Part of: Secondary metabolism

Steps, following the curated links (steps without a link are placed after those that make their inputs):

Step 1: Isoflavone 2'-hydroxylase
O2 + NADPH + H+ + formononetin → H2O + NADP+ + 2-hydroxyformononetin
Takes place in: cytosol
Formononetin is converted to 2-hydroxyformononetin by enzymatic activity of an unknown gene product.
Leads to: step 2

Step 2: 2-hydroxyformononetin+NADPH->(-)-vestitone+NADP+
2-hydroxyformononetin + NADPH + H+ → (-)-vestitone + NADP+
Takes place in: cytosol
Catalysed by: 2'-hydroxyisoflavone reductase, 2'-hydroxyisoflavone reductase activity (EC 1.3.1.45)
2-hydroxyformononetin is converted to (-)-vestitone by a set of four gene products.
Where:
  2'-hydroxyisoflavone reductase = any of nmrA-like family domain containing protein//oxidoreductase (LOC_OS01G13600.1), isoflavone reductase homolog IRL (LOC_OS01G13590.1), isoflavone reductase homolog IRL (LOC_OS01G01650.1) (Os01g0106300), isoflavone reductase (LOC_OS01G01660.1) (Os01g0106400)
Leads to: step 3

Step 3: (-)-vestitone+NADPH+H+->7,2'-dihydroxy-4'-methoxy-isoflavanol+NADP+
(-)-vestitone + NADPH + H+ → 7,2'-dihydroxy-4'-methoxy-isoflavanol + NADP+
Takes place in: cytosol
(-)-Vestitone is converted to 7,2'-gihydroxy-4'-methoxy-isoflavanol by enzymatic activity of an unkown gene product.
Where:
  7,2'-dihydroxy-4'-methoxy-isoflavanol = (3R)-7,2'-dihydroxy-4'-methoxyisoflavanol
Leads to: step 7, step 4

Step 4: 7,2'-dihydroxy-4'-methoxy-isoflavanol->7,2'-dihydroxy-4'-methoxy-isoflavanol carbocation intermediate 1
7,2'-dihydroxy-4'-methoxy-isoflavanol → 7,2'-dihydroxy-4'-methoxy-isoflavanol carbocation intermediate 1
Takes place in: cytosol
Leads to: step 5

Step 5: 7,2'-dihydroxy-4'-methoxy-isoflavanol carbocation intermediate 1->7,2'-dihydroxy-4'-methoxy-isoflavanol carbocation intermediate 2
7,2'-dihydroxy-4'-methoxy-isoflavanol carbocation intermediate 1 → 7,2'-dihydroxy-4'-methoxy-isoflavanol carbocation intermediate 2
Takes place in: cytosol
Where:
  7,2'-dihydroxy-4'-methoxy-isoflavanol carbocation intermediate 2 = (3R)-7,2'-dihydroxy-4'-methoxyisoflavanol 4-oxonium cation
Leads to: step 6

Step 6: 7,2'-dihydroxy-4'-methoxy-isoflavanol carbocation intermediate 2->(-)-medicarpin+H2O
7,2'-dihydroxy-4'-methoxy-isoflavanol carbocation intermediate 2 → (-)-medicarpin + H2O
Takes place in: cytosol

Step 7: 7,2'-dihydroxy-4'-methoxy-isoflavanol->7,2'-dihydroxy-4'-methoxy-isoflavanol-quinonemethide-intermediate-1
7,2'-dihydroxy-4'-methoxy-isoflavanol → 7,2'-dihydroxy-4'-methoxy-isoflavanol-quinonemethide-intermediate-1
Takes place in: cytosol
Where:
  7,2'-dihydroxy-4'-methoxy-isoflavanol-quinonemethide-intermediate-1 = 7,2'-dihydroxy-4'-methoxyisoflavan quinonemethide
Leads to: step 8

Step 8: 7,2'-dihydroxy-4'-methoxy-isoflavanol-quinonemethide-intermediate-1->7,2'-dihydroxy-4'-methoxy-isoflavanol-quinonemethide-intermediate-2
7,2'-dihydroxy-4'-methoxy-isoflavanol-quinonemethide-intermediate-1 → 7,2'-dihydroxy-4'-methoxy-isoflavanol-quinonemethide-intermediate-2
Takes place in: cytosol
Where:
  7,2'-dihydroxy-4'-methoxy-isoflavanol-quinonemethide-intermediate-2 = 7,2'-dihydroxy-4'-methoxyisoflavan quinonemethide
Leads to: step 9

Step 9: 7,2'-dihydroxy-4'-methoxy-isoflavanol-quinonemethide-intermediate-2->(-)-medicarpin+H2O
7,2'-dihydroxy-4'-methoxy-isoflavanol-quinonemethide-intermediate-2 → (-)-medicarpin + H2O
Takes place in: cytosol

Step 10: 7,2'-dihydroxy-4'-methoxy-isoflavanol->(-)-medicarpin+H2O
7,2'-dihydroxy-4'-methoxy-isoflavanol → (-)-medicarpin + H2O
Takes place in: cytosol

Members (4): LOC_OS01G13590.1, LOC_OS01G13600.1, Os01g0106300, Os01g0106400